Mycotoxins
Mus musculus, Comparative Toxicogenomics Database, MeSH D009183

Mycotoxins results in increased expression of mRNA:
- Abcf1, Aimp1, Casp1, Ccl11, Ccl12, Ccl19, Ccl20, Ccl25, Ccl4, Ccl8, Ccr10, Ccr9, Ccr2, Ccr3, Ccr4, Ccr5, Ccr6, Ccr8, Cd40lg, Cx3cl1, Cxcl12, Cxcl13, Cxcl5, Cxcl9, Cxcr3, Cxcr5, Il10, Il10rb, Il13, Il13ra1, Il15, Il16, Il18, Il1b, Il1r1, Il1r2, Il5ra, Itgam, Itgb2, Ltb, Mif, Spp1, Tnfrsf1a (PMID 19818335)
- Blvrb, Cxcl10, Cxcl2, Nos2, Tnf (PMID 21356202)

Mycotoxins results in decreased expression of mRNA:
- C3, Ccl2, Ccl20, Ccl3, Ccl4, Ccl6, Ccl7, Ccr3, Ccr5, Cxcl1, Cxcl10, Cxcl11, Cxcl15, Cxcl5, Cxcr2, Il10ra, Il6st, Tnf (PMID 19818335)

Mycotoxins affects the expression of mRNA:
- Ccl3, Cxcl1, Cxcl5, Ifi27, Il1b, Il6 (PMID 21356202)

Mycotoxins results in increased expression of protein:
- Ccl3, Cxcl1, Cxcl10, Ifng, Tnf (PMID 21356202)
- Cxcl2 (PMID 19818335)
